Reaction: a 4-hydroxy-3-(all-trans-polyprenyl)benzoate (MNXM1088946) = a 2-(all-trans-polyprenyl)phenol (MNXM1088947) + CO2 (MNXM13)
Not balanced or not checked.

The same reaction in each source database:
- Rhea: a 4-hydroxy-3-(all-trans-polyprenyl)benzoate + H(+) = a 2-(all-trans-polyprenyl)phenol + CO2

Names: 4-hydroxy-3-polyprenylbenzoate decarboxylase
EC numbers: 4.1.1.98 (4-hydroxy-3-polyprenylbenzoate decarboxylase)
Source identifiers: Rhea 41680
MetaNetX MNXR168033
